Relations of Homo sapiens VPS9D1 in Comparative Toxicogenomics Database, through Pathway Commons

VPS9D1 is affected by 17beta-estradiol [PMID 31614463]; 2-palmitoylglycerol [PMID 37199045]; acrylamide [PMID 32763439]; aflatoxin B1 [PMID 27153756]; aristolochic acid A [PMID 33212167]; atrazine [PMID 22378314]; caffeine [PMID 35688186]; cisplatin [PMID 27392435]; diallyl trisulfide [PMID 34995734]; doxorubicin [PMID 29803840]; ozone [PMID 35430440]; silicon dioxide [PMID 25895662]; urethane [PMID 28818685]; valproic acid [PMID 29154799].